Cell density regulates cancer metastasis via the Hippo pathway
Cell density regulates cancer metastasis via the Hippo pathway. Ghada M Sharif, et al. Future Oncol. 2015 Dec;11(24):3253-3260. PMC4976833, F1

Signals from the cell membrane either activate or inhibit the Hippo pathway depending on the cellular of tissue context and upstream regulators. YAP and TAZ (transcriptional co-activator with a PDZ-binding domain) co-activate TEAD (TEA domain family members) transcription factor target genes. The Hippo core (gray shade) molecules function as regulators of cellular location, abundance and activity of YAP/TAZ through different mechanisms including direct phosphorylation by the Ser/Thr LATS kinases (large tumor suppressor; Drosophila Warts). Phosphorylation of YAP/TAZ controls cytoplasmic retention via 14-3-3 interaction or degradation, thus reducing transcriptional activity of YAP/TAZ. MST1/2 (STE20-like protein kinase 1/2) are the homologs of Drosophila Hippo that provided the name for the pathway. SAV1 (Salvador family) are WW domain-containing proteins, MOB1/2 is a kinase activator. In addition to the above regulation, YAP can be sequestrated by CRBs (crumbs family members) in a complex with AMOT (angiomotin).GPCR: G-protein-coupled receptor.

Possible Homo sapiens genes, matched automatically to the figure's text: AMOT, MST1, SAV1, LATS2, MOB2
